A pathway in Homo sapiens.

Interactions (the order is not curated; it follows the arrows of the diagram):
1. GNRH1 stimulates LHB (+effect)
2. GNRH1 stimulates FSH (+ effect)
3. LHB stimulates Estrogens (+ effect)
4. Estrogens stimulates GHRH (? effect)
5. Estrogens stimulates GH1 (+ effect)
6. Estrogens stimulates IGF1 (+ effect)
7. GHRH stimulates GH1 (+ effect)
8. GH1 stimulates IGF1 (+ effect)
9. IGF1 stimulates IGF1 (+ effect)
10. FSH stimulates Estrogens (+ effect)
11. SST stimulates GH1 (- effect)
12. Growth plate stimulates IGF1
13. IGF1 stimulates Growth plate (+ effect)

Genes and proteins (7): IGF1, GNRH1, GHRH, SST, GH1, FSH, LHB

Metabolites: Estrogens

Pathway name: Hormonal control of pubertal growth spurt
Organism: Homo sapiens. WikiPathways WP4194.
Classified as: growth hormone secreting pituitary adenoma; growth factor signaling pathway; insulin-like growth factor signaling pathway

This pathway shows the regulation and action of the GH-IGF-1 axis. Chondrogenesis in the growth plate is the biological process that drives height gain. The Growth hormone (GH) insulin-like growth factor 1 (IGF-1) axis is one of many regulatory systems that control chondrogenesis. Other hormones (estrogens, androgens), paracrine factors, extracellular matrix molecules and intracellular proteins regulate the activity of growth plate chondrocytes as well. Estrogen is critical for epiphyseal fusion in both young women, as well as men. This pathway describes how the growth plate lengthens until the epypheseal plate closure occurs. GH is released by the anterior pituitary gland due to the GRH. This activates IGF-1 in muscles and bones, and promotes lengthening of the growth plate. Also, GnRH in the hypothalamus stimulates LH and FSH in the anterior pituitary which stimulate gonads to produce sex hormones, such as estrogen.

Diagram labels: Hypothalamus; - effect; + effect; Pituitary; ? effect; Circulation; Bone; Autocrine; Paracrine
Notes on components:
- GNRH1: "GnRH" originally
- LHB: "LH" originally
References:
- Brown RM (1994) An introduction to Neuroendocrinology Cambridge, UK: Cambridge University Press. ISBN 0-521-42665-0. ISBN 9780511623264
- Saenger P (2003) Dose effects of growth hormone during puberty. Horm Res. PMID 12955018